Ortholog: putidaredoxin
KEGG ortholog K26398
Symbol: camB

Reactions catalysed
* Reduced putidaredoxin + (+)-Camphor + Oxygen <=> (+)-exo-5-Hydroxycamphor + Oxidized putidaredoxin + H2O (R03818)
* (-)-Camphor + Reduced putidaredoxin + Oxygen <=> (-)-3-exo-Hydroxycamphor + Oxidized putidaredoxin + H2O (R13092)

Pathways
* Pinene, camphor and geraniol degradation (map00907)
* Microbial metabolism in diverse environments (map01120)

Cross-references
* COG: COG1788

References
* Iwaki H et al. Camphor pathway redux: functional recombinant expression of 2,5- and 3,6-diketocamphane monooxygenases of Pseudomonas putida ATCC 17453 with their cognate flavin reductase catalyzing Baeyer-Villiger reactions. Appl Environ Microbiol 79:3282-93 (2013) doi:10.1128/AEM.03958-12
* Koga H et al. Cloning and nucleotide sequences of NADH-putidaredoxin reductase gene (camA) and  putidaredoxin gene (camB) involved in cytochrome P-450cam hydroxylase of Pseudomonas putida. J Biochem 106:831-6 (1989) PMID:2613690
